Organism: Homo sapiens
General function: Involved in calcium-mediated signaling
Specific function: Inhibits calcineurin-dependent transcriptional responses by binding to the catalytic domain of calcineurin A. Could play a role during central nervous system development
Domains: Calcipressin (PF04847)

Associated metabolites
Calcium

Gene Ontology
Process: regulation of biological process; biological regulation; intracellular signal transduction; second-messenger-mediated signaling; regulation of cellular process; signal transduction; calcium-mediated signaling

References
PMID 14702039, PMID 15489334, PMID 10830953, PMID 8595418, PMID 9325060, PMID 12809556, PMID 10861295

Protein: Calcipressin-1 (gene RCAN1, UniProt P53805, HMDBP07963, locus 21q22.1-q22.2|21q22.12); also called Adapt78, Down syndrome critical region protein 1, MCIP1, Myocyte-enriched calcineurin-interacting protein 1, Regulator of calcineurin 1